CHRNB1 (Homo sapiens): relations recorded in Comparative Toxicogenomics Database
Gene-to-gene relations here were derived automatically, often by joining two papers through a shared chemical. They need not mean that one gene acts on the other.

CHRNB1 has its state changed by ABAT [PMID 8388298]; ACHE [PMID 16931985, 22240983, 22461452, 22542756]; ALB [PMID 16931985, 22461452, 26902639, 31362050]; BCHE [PMID 16931985, 22461452, 23178380]; BDNF [PMID 16931985, 22461452, 30200437]; CHD8 [PMID 16931985, 22461452, 34259569]; ESR1 [PMID 8388298, 19211896]; GAD1 [PMID 8388298, 9634146, 11875278, 12376704, 15368530, 15571623]; MTHFR [PMID 16931985, 22461452]; PON1 [PMID 16931985, 21329748, 21807078, 22414384, 22461452, 31981688]; SLC6A1 [PMID 8388298, 15981712, 21748804, 28621878]; SLC6A11 [PMID 8388298, 21748804]; SLC6A13 [PMID 8388298, 21748804]; SLURP1 [PMID 16931985, 22461452, 24365495].
CHRNB1 is affected by 4,5,6,7-Tetrahydroisoxazolo(5,4-c)pyridin-3-ol; N(alpha)-methyl-L-tryptophan [PMID 31054353]; Resveratrol [PMID 18089832, 23557933]; acetylcholine [PMID 16931985]; acrylamide [PMID 32763439]; benzo[a]pyrene [PMID 20106945, 27901495]; bisphenol A [PMID 31601247]; copper(II) sulfate [PMID 19549813]; dioxygen [PMID 26516004]; doxorubicin [PMID 29803840]; entinostat [PMID 27188386]; ethanol [PMID 20621659]; gamma-aminobutyric acid; muscimol; niclosamide [PMID 36318118]; sarin [PMID 19522546]; sulforaphane [PMID 31838189]; sunitinib [PMID 31533062].
CHRNB1 is in a complex with CHRNA1; CHRNA5; CHRND; CHRNE; CHRNG.